Pathway figure: A proposed model for crosstalks between circadian clock and JA pathway in Arabidopsis
Paper: Novel Crosstalks between Circadian Clock and Jasmonic Acid Pathway Finely Coordinate the Tradeoff among Plant Growth, Senescence and Defense. Yuanyuan Zhang, et al. Int J Mol Sci. 2019 Nov;20(21):5254. PMC6862349, F3
Automatic matches of the figure's words to Homo sapiens gene names (unchecked): TRNT1, NPR1, PSD4

Caption: A proposed model for crosstalks between circadian clock and JA pathway in Arabidopsis. Evening complex (EC) transcriptionally represses the expression of MYC2, an essential master of JA signaling pathway to mediate leaf senescence. EDS1 and JAZ5 are the direct targets of LUX in regulating salicylic acid (SA) and JA signaling. Time for coffee (TIC) directly interacts with MYC2 and inhibits MYC2 protein turnover by timing the transcriptional level of CORONATINE INSENSITIVE 1 (COI1) in an evening-phase-specific manner. CCA1 hiking expedition (CHE) serves as an activation of ISOCHORISMATE SYNTHASE 1 (ICS1), an enzyme essential for SA biosynthesis. SA modulates the amplitude of circadian clock accompany by the redox rhythm and NON-EXPRESSOR OF PATHOGENESIS-RELATED GENE 1 (NPR1). NPR1 regulates the expression of circadian genes, CCA1, LHY, PRR7, and TIMING OF CAB EXPRESSION 1 (TOC1). Reciprocally, JA signaling affects clock activity through unknown mechanisms. Novel molecular links between circadian clock and JA signaling pathway await to be further investigated.
